Oxycodone
Anura, Comparative Toxicogenomics Database, MeSH D010098

Effects on cell and tissue processes:
- Nalorphine inhibits the reaction [Oxycodone results in decreased chemical synaptic transmission], in Ganglia, Sympathetic (PMID 6122334)
- Naloxone inhibits the reaction [Oxycodone results in decreased chemical synaptic transmission], in Ganglia, Sympathetic (PMID 6122334)
- Oxycodone results in decreased chemical synaptic transmission, in Ganglia, Sympathetic (PMID 6122334)
